Pathway: pyridoxal 5'-phosphate salvage
Organism: Mannheimia succiniciproducens (strain KCTC 0769BP / MBEL55E)

Class: Cofactor metabolism

Sub-pathway: pyridoxal 5'-phosphate from pyridoxal
Step 1 of 1: Pyridoxal kinase PdxY, gene pdxY (MS0805), UniProt Q65UE8, EC 2.7.1.35
  pyridoxal + ATP = pyridoxal 5'-phosphate + ADP + H(+) [RHEA:10224]
  Cofactors: Mg(2+)
  Function: Pyridoxal kinase involved in the salvage pathway of pyridoxal 5'-phosphate (PLP). Catalyzes the phosphorylation of pyridoxal to PLP.
  Evidence for the pathway: by sequence model

Sub-pathway: pyridoxal 5'-phosphate from pyridoxamine 5'-phosphate
Step 1 of 1: Pyridoxine/pyridoxamine 5'-phosphate oxidase, gene pdxH (MS2064), UniProt Q65QT9, EC 1.4.3.5
  pyridoxamine 5'-phosphate + O2 + H2O = pyridoxal 5'-phosphate + H2O2 + NH4(+) [RHEA:15817]
  pyridoxine 5'-phosphate + O2 = pyridoxal 5'-phosphate + H2O2 [RHEA:15149]
  Cofactors: FMN
  Function: Catalyzes the oxidation of either pyridoxine 5'-phosphate (PNP) or pyridoxamine 5'-phosphate (PMP) into pyridoxal 5'-phosphate (PLP).
  Evidence for the pathway: by sequence model

Sub-pathway: pyridoxal 5'-phosphate from pyridoxine 5'-phosphate
Step 1 of 1: Pyridoxine/pyridoxamine 5'-phosphate oxidase, gene pdxH (MS2064), UniProt Q65QT9, EC 1.4.3.5
  pyridoxamine 5'-phosphate + O2 + H2O = pyridoxal 5'-phosphate + H2O2 + NH4(+) [RHEA:15817]
  pyridoxine 5'-phosphate + O2 = pyridoxal 5'-phosphate + H2O2 [RHEA:15149]
  Cofactors: FMN
  Function: Catalyzes the oxidation of either pyridoxine 5'-phosphate (PNP) or pyridoxamine 5'-phosphate (PMP) into pyridoxal 5'-phosphate (PLP).
  Evidence for the pathway: by sequence model
